Receptor: Wnt2
Organism: Mus musculus
Protein name: Protein Wnt-2

Ligands in cell-cell communication lists:
A0A0R4J001: listed by OmniPath ligrecextra; inhibition
B1ASC1: listed by OmniPath ligrecextra; stimulation
Cer1 (Cerberus): listed by OmniPath ligrecextra; inhibition
Dkk1 (Dickkopf-related protein 1): listed by OmniPath ligrecextra; inhibition; PMID 11448771, 17804805, 22807036
Dkk2 (Dickkopf-related protein 2): listed by OmniPath ligrecextra; inhibition
Dkk4 (Dickkopf-related protein 4): listed by OmniPath ligrecextra; inhibition
Draxin (Draxin): listed by OmniPath ligrecextra; inhibition
Frzb (Secreted frizzled-related protein 3): listed by OmniPath ligrecextra; inhibition
Igfbp4 (Insulin-like growth factor-binding protein 4): listed by OmniPath ligrecextra; inhibition
Notum (Palmitoleoyl-protein carboxylesterase NOTUM): listed by OmniPath ligrecextra; inhibition
Porcn (Protein-serine O-palmitoleoyltransferase porcupine): listed by OmniPath ligrecextra; stimulation
Rspo2 (R-spondin-2): listed by OmniPath ligrecextra; stimulation
Rspo3 (R-spondin-3): listed by OmniPath ligrecextra; stimulation
Rspo4 (R-spondin-4): listed by OmniPath ligrecextra; stimulation
Serpinf1 (Pigment epithelium-derived factor): listed by OmniPath ligrecextra; inhibition
Sfrp1 (Secreted frizzled-related protein 1): listed by OmniPath ligrecextra; inhibition; PMID 10347172
Sfrp2 (Secreted frizzled-related protein 2): listed by OmniPath ligrecextra; inhibition
Sfrp4 (Secreted frizzled-related sequence protein 4): listed by OmniPath ligrecextra; inhibition
Sost (Sclerostin): listed by OmniPath ligrecextra; inhibition
Sostdc1 (Sclerostin domain-containing protein 1): listed by OmniPath ligrecextra; inhibition
Wif1 (Wnt inhibitory factor 1): listed by OmniPath ligrecextra; inhibition